Organism: Rhodopseudomonas palustris (strain BisA53)

Member: Bifunctional protein GlmU, gene glmU (RPE_2785), UniProt Q07MW2, EC 2.7.7.23, 2.3.1.157
  alpha-D-glucosamine 1-phosphate + acetyl-CoA = N-acetyl-alpha-D-glucosamine 1-phosphate + CoA + H(+) [RHEA:13725]
  N-acetyl-alpha-D-glucosamine 1-phosphate + UTP + H(+) = UDP-N-acetyl-alpha-D-glucosamine + diphosphate [RHEA:13509]
  Cofactors: Mg(2+)
  Location: Cytoplasm
  Function: Catalyzes the last two sequential reactions in the de novo biosynthetic pathway for UDP-N-acetylglucosamine (UDP-GlcNAc). The C-terminal domain catalyzes the transfer of acetyl group from acetyl coenzyme A to glucosamine-1-phosphate (GlcN-1-P) to produce N-acetylglucosamine-1-phosphate (GlcNAc-1-P), which is converted into UDP-GlcNAc by the transfer of uridine 5-monophosphate (from uridine 5-triphosphate), a reaction catalyzed by the N-terminal domain.
  Evidence for the pathway: by sequence model

Pathway: LPS lipid A biosynthesis (bacterial outer membrane biogenesis) in Rhodopseudomonas palustris (strain BisA53).
